uox (ZFIN:ZDB-GENE-030826-24)
GO-CAM causal activity model. Organism: Danio rerio.

Annotated activities:
- uox acts causally upstream of or within protein homotetramerization [physical interaction: PMID 27922051]
- uox has urate oxidase activity [direct assay: PMID 28508122]